MNXR102485: EX pentso3 LPAREN e RPAREN

Reaction: 1-pentanesulfonate (MNXM73204) [side 1] = 1-pentanesulfonate (MNXM73204) [side 2]
Mass and charge balanced. Transport between compartments.
Compounds:
- 1-pentanesulfonate (MNXM73204; metacycM:CPD0-2075), C5H11O3S, charge -1, SMILES CCCCCS(=O)(=O)[O-]

The same reaction in each source database:
- BiGG EX_pentso3_e (EX pentso3 LPAREN e RPAREN): Pentanesulfonate [model boundary] = Pentanesulfonate [extracellular]
- BiGG PENTSOtex (Pentasulfonate transport via diffusion extracellular to periplasm): Pentanesulfonate [periplasm] = Pentanesulfonate [extracellular]
- ModelSEED rxn12809 (pentasulfonate transport via diffusion (extracellular to periplasm); PENTSOtex; pentasulfonate transport via diffusion): pentanesulfonate [inside] = pentanesulfonate [outside]
